BCR (breakpoint cluster region)
Signalling relations curated in SPIKE. Organism: Homo sapiens.

Upstream: CREB1 activates (+) BCR by transcription regulation. CREB1 TF target genes [Sherman 2010, PMID 20864035]
Upstream: ABL1 activates (+) BCR by phosphorylation [ 0, PMID 8112292] [Colicelli 2010, PMID 20841568]
Upstream: ABL1 inhibits (-) BCR by phosphorylation [ 0, PMID 8622703] [Colicelli 2010, PMID 20841568]
Interacts with: GIPC1 [PMID 15494376]; IGSF21 (Y2H) [PMID 17145710]; NCK2 (IP) [PMID 16713569]; RGS12 [PMID 15494376]; PTPN1 (IP) [PMID 9566916]; CFTR (Y2H) [PMID 15494376, 17145710]; ATP2B1 [PMID 15494376]; COPB1 [PMID 15494376]; CLTC [PMID 15494376]; UNC119 (IP) [PMID 16169070]; TJP2 [PMID 15494376]; APBA3 [PMID 15494376]; AFDN [PMID 17491594]; TCF7 (IP) [PMID 16442529]; TP53 (IP) [PMID 16713569]; PDZK1 (IP) [PMID 15494376]